Data on one enzyme class from the literature (BRENDA) (part 1 of 3)
Reaction: Exonucleolytic cleavage (in the presence of ATP) in either 5'- to 3'- or 3'- to 5'-direction to yield 5'-phosphooligonucleotides

Reaction and mechanism:
- Exonucleolytic cleavage (in the presence of ATP) in either 5'- to 3'- or 3'- to 5'-direction to yield 5'-phosphooligonucleotides (The enzyme generates 3 single-stranded DNA ends used by RecA for homologous recombination. The exonuclease activity is altered when the enzyme encounters a Chi sequence, 5-GCTGGTGG-3, in double-stranded DNA, an event critical to generation of 3 single-stranded DNA. Chi recognition requires that Chi be flanked by DNA at either end. A specific site for Chi recognition exists on enzyme, which binds Chi with greater affinity than a non-Chi sequence and is probably adjacent to non-specific DNA binding sites.); Escherichia coli [Kulkarni 2004]
- Exonucleolytic cleavage (in the presence of ATP) in either 5'- to 3'- or 3'- to 5'-direction to yield 5'-phosphooligonucleotides (The enzyme is involved initiating DNA recombination. The nuclease properties of the enzyme are regulated upon recognition of a specific DNA sequence by the translocating enzyme. This sequence, called chi, corresponds to the octamer 5-GCTGGTGG-3.); Escherichia coli [Chedin 2002]
- Exonucleolytic cleavage (in the presence of ATP) in either 5'- to 3'- or 3'- to 5'-direction to yield 5'-phosphooligonucleotides (The enzyme is required for homologous recombination and DNA repair, the degradative and recombinational activities of enzyme, as well as its structure, are regulated by a specific DNA sequence called Chi. The recombination requires loading of RecA by RecBCD enzyme and that the RecD subunit inhibits this reaction.); Escherichia coli [Amundsen 2000]
- Exonucleolytic cleavage (in the presence of ATP) in either 5'- to 3'- or 3'- to 5'-direction to yield 5'-phosphooligonucleotides (preference for double-stranded DNA, possesses DNA-dependent ATPase activity, acts endonucleolytically on single-stranded circular DNA); Escherichia coli [Telander Muskavitch 1981]
- Exonucleolytic cleavage (in the presence of ATP) in either 5'- to 3'- or 3'- to 5'-direction to yield 5'-phosphooligonucleotides (the enzyme complex is activated once unwinding progresses. Extension of the 5'-tail of the unwound duplex induces a large conformational change in the RecD subunit, that is transferred through the RecC subunit to activate the nuclease domain of the RecB subunit. The process involves a SH3 domain that binds to a region of the RecB subunit in a binding mode that is distinct from others observed previously in SH3 domains); Escherichia coli [Wilkinson 2016]
- Exonucleolytic cleavage (in the presence of ATP) in either 5'- to 3'- or 3'- to 5'-direction to yield 5'-phosphooligonucleotides mechanism, The enzyme is an ATP-dependent DNA exonuclease and a helicase, its exonuclease activity is subject to regulation by an octameric nucleotide sequence called chi.; Escherichia coli [Wang 2000]

Natural substrates and products:
- RecBCD degradation of DNA is inhibited by either cisplatin-damaged or UV-damaged DNA sequences; Escherichia coli [Leung 2018]
- RecD protein expression level is decreased at lower cultivation temperature, which greatly improves the productivity of cell-free protein synthesis from linear DNA templates; Escherichia coli [Seki 2008]
- The enzyme is involved in the radiation-induced process know as prophage inactivation. The helicase activity of enzyme is responsible for the progressive loss of prophage recombinogenicity. This loss is most probably a consequence of the unsuccessful enzyme-dependent recombinational repair of double-stranded breaks in the cell chromosome, during which some structures unsuitable for further recombination reactions may be produced.; Escherichia coli [Vlahovic 2000]
- first: The enzyme is a potent double-stranded DNA exonuclease that destroys linear DNA produced by restriction of foreign DNA. second: The enzyme promotes repair of double-stranded DNA breaks and genetic recombination in the vicinity of chi recombination hotspots.; Escherichia coli [Jockovich 2001]
- the RecA protein loading is an essential function of the enzyme; Escherichia coli [Arnold 2000]
- the activities of enzyme responsible for the initiation of recombinantional and repair processes are required for UV-induced restriction alleviation; Escherichia coli [Cajo 2001]
- ATP + H2O -> ADP + phosphate; Alcaligenes faecalis, Haemophilus influenzae, Bacillus subtilis, Mycolicibacterium smegmatis, Pseudomonas aeruginosa, Streptococcus pneumoniae, Bacillus cereus, Micrococcus luteus, Brevibacillus laterosporus, Strongylocentrotus intermedius, Escherichia coli [Telander Muskavitch 1981, Roman 1989a, Roman 1989b, Orlosky 1976, Palitti 1979, Cerio-Ventura 1981, Doly 1981, Young 1981, Banfalvi 1983, Palas 1990, Masterson 1992, Eggleston 1993, Murphy 1994]
- ATP + H2O -> ADP + phosphate (DNA dependent); Escherichia coli [Telander Muskavitch 1981, Karu 1973]
- ATP + H2O <=> ADP + phosphate; Micrococcus luteus [Palitti 1979]
- double-stranded DNA + H2O -> ?; Yersinia pestis, Vibrio cholerae, Pseudomonas aeruginosa, Shewanella putrefaciens, Pasteurella multocida, Vibrio vulnificus, Escherichia coli, Proteus mirabilis [Gurung 2020]
- double-stranded DNA + H2O -> single-stranded DNA fragments; Alcaligenes faecalis, Haemophilus influenzae, Bacillus subtilis, Mycolicibacterium smegmatis, Pseudomonas aeruginosa, Streptococcus pneumoniae, Bacillus cereus, Micrococcus luteus, Brevibacillus laterosporus, Strongylocentrotus intermedius [Telander Muskavitch 1981, Orlosky 1976, Wilcox 1976, Cerio-Ventura 1981, Doly 1981]
- double-stranded DNA + H2O -> single-stranded DNA fragments (ATP-dependent exonuclease); Escherichia coli [Hoekstra 1980, Telander Muskavitch 1981, Goldmark 1972, Wright 1971, Oishi 1969, Karu 1973, Kushner 1974, Tanaka 1975, Van Dorp 1975, Karu 1975, Eichler 1977, Telander Muskavitch 1982, Schaus 1980, Banfalvi 1983, Amundsen 1986, Palas 1990, Murphy 1991, Boehmer 1991, Masterson 1992, Eggleston 1993, Murphy 1994]
- double-stranded DNA + H2O -> single-stranded DNA fragments (ATP-dependent helicase); Escherichia coli [Telander Muskavitch 1981, Rosamond 1979, Roman 1989a, Roman 1989b, Telander Muskavitch 1982, Banfalvi 1983, Palas 1990, Masterson 1992, Eggleston 1993, Murphy 1994]
- double-stranded DNA + H2O -> single-stranded DNA fragments (responsible for several steps in genetic recombination process); Escherichia coli [Hoekstra 1980, Oishi 1969, Kushner 1974, Eggleston 1993]
- double-stranded DNA -> single stranged DNA (unwinding of double-stranded DNA; product: substrate for the DNA strand-exchange protein, RecA); Escherichia coli [Churchill 2000]
- double-stranded DNA -> single-stranded DNA (ATP-dependent, unwinding of DNA molecule); Escherichia coli [Blanco 2001]
- double-stranded DNA -> single-stranded DNA fragments (the enzyme plays a an important role in the initiation of DNA recombination and recombinant-dependent DNA replication); Bacillus subtilis, Escherichia coli [Chedin 2002]
- douple-stranded DNA -> ? (the enzyme is required for the major pathway of double-strand DNA break repair and genetic exchange, the enzyme has potent nuclease and helicase activity); Escherichia coli [Amundsen 2002]
- single stranded DNA + H2O -> 5'-phosphomonoester oligonucleotides; Alcaligenes faecalis, Haemophilus influenzae, Mycolicibacterium smegmatis, Streptococcus pneumoniae, Bacillus cereus, Micrococcus luteus, Brevibacillus laterosporus, Saccharomyces cerevisiae, Escherichia coli [Telander Muskavitch 1981, Orlosky 1976, Burgers 1988, Cerio-Ventura 1981, Young 1981, Banfalvi 1983, Murphy 1994]
- single stranded DNA + H2O -> 5'-phosphomonoester oligonucleotides (ATP-dependent endonuclease); Escherichia coli [Telander Muskavitch 1981, Goldmark 1972, Van Dorp 1975, Palas 1990, Masterson 1992]
- single stranded DNA + H2O -> 5'-phosphomonoester oligonucleotides (ATP-dependent exonuclease); Escherichia coli [Telander Muskavitch 1981, Palas 1990, Eggleston 1993]
- single stranded DNA + H2O -> 5'-phosphomonoester oligonucleotides (ATP-stimulated endonuclease); Escherichia coli [Goldmark 1972]

Substrates and products:
- RecBCD enzyme is a multifunctional heterotrimeric complex that possesses processive helicase and exonuclease activities. Upon encountering the DNA regulatory sequence, chi, the enzymatic properties of RecBCD enzyme are altered. Its helicase activity is reduced, the 3'-5' nuclease activity is attenuated, the 5'-3' nuclease activity is up-regulated, and it manifests an ability to load RecA protein onto single-stranded DNA. The net result of these changes is the production of a highly recombinogenic structure known as the presynaptic filament; Escherichia coli [Handa 1004]
- RecD subunit signals the RecB subunit to cut DNA. the existence of a cascade of intersubunit signals from Chi-RecC to RecD to RecB is proposed; Escherichia coli [Amundsen 2007a]
- assay substrate is PvuII-cut plasmid DNA. when the RecBCD enzyme encounters a Chi site (5'-GCTGGTGG), translocation of the RecBCD pauses and the nuclease digestion of the 30-tail stops; Escherichia coli [Leung 2018]
- nucleolytic degradation of DNA by RecBCD is not necessary for intracellular Chi hotspot activity. Nicking of DNA by RecBCD enzyme at Chi is sufficient; Escherichia coli [Amundsen 2007b]
- the RecB nuclease domain affects the interaction of RecBC with the end of the 3'-ssDNA tail; Escherichia coli [Wong 2006]
- the nuclease reactions of the RecBCD-DNA complexes are initiated by mixing with ATP. The reaction is processive. The reaction begins near the 3'-end of the [5'-32P]DNA substrates and the major cleavage sites are two to four phosphodiester bonds apart. DNA cleavage is tightly coordinated with movement of the enzyme along the DNA. The reaction time-courses at low concentrations of ATP (0.1 mM and 0.025 mM) have a significant lag before cleavage products appear. We propose that the lag represents ATP-dependent movement of the DNA from an initial binding site in the helicase domain of the RecB subunit to the nuclease active site in a separate domain of RecB; Escherichia coli [Ghatak 2006]
- when expressed in Escherichia coli, the enzyme blocks the growth of phage gamma; Bacillus subtilis [Stahl 2001]
- when the concentration of ATP is greater than that of Mg2+ ions, RecBCD unwinds the DNA and nicks the Chi-containing strand of DNA a few nucleotides to the 3' side of the core sequence, continued unwinding produces 3'-ended ssDNA for strand exchange by RecA. When the concentration of Mg2+ ions is greater than that of ATP, RecBCD makes, during unwinding, occasional endonucleolytic nicks up to Chi on the 3'-ended strand, releasing fragments hundreds of nucleotides long, continued unwinding and similar nicking of the complementary strand produces 3'-ended ssDNA for strand exchange. A second round of RecBCD action is required to produce the acid-soluble, short oligonucleotides typically assayed as nuclease activity with purified enzyme and in repair-deficient cells (e.g. recA mutants) after DNA damage; Escherichia coli [Amundsen 2019]
- 34-mer ssDNA + H2O -> ? (REcB30 binds more tightly on ssDNA than on dsDNA but is more active on dsDNA than on ssDNA); Escherichia coli [Sun 2006]
- ATP + H2O -> ADP + phosphate; Escherichia coli [Oishi 1969]
- ATP + H2O -> ADP + phosphate (ATPase activity in recBC enzyme); Escherichia coli [Palas 1990]
- ATP + H2O -> ADP + phosphate (DNA binds more rapidly to enzyme-ATP komplex); Micrococcus luteus [Palitti 1979, Cerio-Ventura 1981]
- ATP + H2O -> ADP + phosphate (RNA-DNA hybrids or cross-linked DNA can serve as cofactors); Escherichia coli [Karu 1973]
- ATP + H2O -> ADP + phosphate (activity on T7DNA); Micrococcus luteus [Palitti 1979]
- ATP + H2O -> ADP + phosphate (biphasic activity represents DNA unwinding and ATPase activity); Escherichia coli [Roman 1989a]
- ATP + H2O -> ADP + phosphate (complete inhibition of DNAse activity has no effect on ATPase activity); Escherichia coli [Telander Muskavitch 1981, Karu 1973]
- ATP + H2O -> ADP + phosphate (individual RecB protein has ATPase activity); Escherichia coli [Masterson 1992]
- ATP + H2O -> ADP + phosphate (linear DNA dependent); Alcaligenes faecalis, Haemophilus influenzae, Bacillus subtilis, Escherichia coli, Mycolicibacterium smegmatis, Pseudomonas aeruginosa, Streptococcus pneumoniae, Bacillus cereus, Micrococcus luteus, Brevibacillus laterosporus, Strongylocentrotus intermedius [Telander Muskavitch 1981, Karu 1973]
- ATP + H2O -> ADP + phosphate (reduced activity in recB2109CD mutant); Escherichia coli [Eggleston 1993]
- ATP + H2O <=> ADP + phosphate (DNA binds more rapidly to enzyme-ATP komplex); Micrococcus luteus [Palitti 1979]
- ATP + H2O <=> ADP + phosphate (activity on T7DNA); Micrococcus luteus [Palitti 1979]
- double-stranded DNA + H2O -> ?; Escherichia coli, Acinetobacter baylyi [Sun 2006, Harms 2008]
- double-stranded DNA + H2O -> ? (BL21 and BL21-RecD-SBP strains share similar linear DNA degradation activities); Escherichia coli [Seki 2008]
- double-stranded DNA + H2O -> single-stranded DNA fragments; Escherichia coli [Hoekstra 1980, Goldmark 1972, Wright 1971, Karu 1975, Eichler 1977, Schaus 1980, Amundsen 1986, Murphy 1991, Masterson 1992]
- double-stranded DNA + H2O -> single-stranded DNA fragments (ATP dependent double-stranded DNA exonuclease); Escherichia coli, Alcaligenes faecalis, Haemophilus influenzae, Bacillus subtilis, Mycolicibacterium smegmatis, Pseudomonas aeruginosa, Streptococcus pneumoniae, Bacillus cereus, Micrococcus luteus, Brevibacillus laterosporus, Strongylocentrotus intermedius [Lehman 1971, Telander Muskavitch 1981]
- double-stranded DNA + H2O -> single-stranded DNA fragments (a gap of 5 nucleotides in circular DNA needed for activity); Escherichia coli [Karu 1973]
- double-stranded DNA + H2O -> single-stranded DNA fragments (active on vaccina virus DNA containing terminal crosslinks); Haemophilus influenzae [Orlosky 1976]
- double-stranded DNA + H2O -> single-stranded DNA fragments (acts on native, heat-denatured and glucosylated DNA); Escherichia coli [Lehman 1971, Oishi 1969, Karu 1973, Banfalvi 1983]
- double-stranded DNA + H2O -> single-stranded DNA fragments (binds specifically to linear DNA); Haemophilus influenzae [Wilcox 1976]
- double-stranded DNA + H2O -> single-stranded DNA fragments (can release pyrimidine primer from UV-irradiated DNA); Escherichia coli [Tanaka 1975]
- double-stranded DNA + H2O -> single-stranded DNA fragments (mechanism); Escherichia coli [Telander Muskavitch 1982]
- double-stranded DNA + H2O -> single-stranded DNA fragments (no activity on circular DNA); Haemophilus influenzae, Bacillus subtilis, Escherichia coli, Micrococcus luteus [Telander Muskavitch 1981, Karu 1973]
- double-stranded DNA + H2O -> single-stranded DNA fragments (no exonuclease activity in recD null mutants); Escherichia coli [Palas 1990, Boehmer 1991]
- double-stranded DNA + H2O -> single-stranded DNA fragments (only ATP-dependent exonuclease activity is altered in thermolabile recB and recC mutants); Escherichia coli [Kushner 1974]
- double-stranded DNA + H2O -> single-stranded DNA fragments (processive activity on T7DNA); Micrococcus luteus [Palitti 1979, Cerio-Ventura 1981]
- double-stranded DNA + H2O -> single-stranded DNA fragments (reduced activity in abc-modified recBCD protein); Escherichia coli [Murphy 1994]
- double-stranded DNA + H2O -> single-stranded DNA fragments (reduced activity in recB2109CD mutant); Escherichia coli [Eggleston 1993]
- double-stranded DNA + H2O -> single-stranded DNA fragments (slower degradation of UV-irradiated DNA); Escherichia coli [Tanaka 1975, Van Dorp 1975]
- double-stranded DNA + H2O -> single-stranded DNA fragments (supplies nucleotides for break repair of DNA); Escherichia coli [Waldstein 1979]
- double-stranded DNA -> 3'-ended stretch of single-stranded DNA (the enzyme is a ATP dependent helicase and exonuclease); Escherichia coli [Kulkarni 2004]
- double-stranded DNA -> intermediates with single stranded regions; Escherichia coli [Roman 1989a, Banfalvi 1983]
- double-stranded DNA -> intermediates with single stranded regions (at presence of low Mg2+); Haemophilus influenzae [Telander Muskavitch 1981]
- double-stranded DNA -> intermediates with single stranded regions (loop is formed on the same strand that is cut by the enzyme near chi); Escherichia coli [Braedt 1989, Masterson 1992]
- double-stranded DNA -> intermediates with single stranded regions (mechanism); Escherichia coli [Telander Muskavitch 1982]
- double-stranded DNA -> intermediates with single stranded regions (no recombination in recB2109CD mutants and abc-modified recBCD mutants); Escherichia coli [Eggleston 1993, Murphy 1994]
- double-stranded DNA -> intermediates with single stranded regions (no unwinding on replicative form DNA); Escherichia coli [Roman 1989b]
- double-stranded DNA -> intermediates with single stranded regions (recB2109CD mutant has no chi nicking activity); Escherichia coli [Eggleston 1993]
- double-stranded DNA -> intermediates with single stranded regions (reduced unwinding activity in abc-modified recBCD protein); Escherichia coli [Murphy 1994]
- double-stranded DNA -> intermediates with single stranded regions (unwinding activity in the recBC enzyme); Escherichia coli [Palas 1990]
- double-stranded DNA -> intermediates with single stranded regions (unwinding in the presence of E. coli binding protein SSB or high levels of ATP); Escherichia coli [Telander Muskavitch 1981, Rosamond 1979, Roman 1989b]
- double-stranded DNA -> single stranged DNA (unwinding of double-stranded DNA; product: substrate for the DNA strand-exchange protein, RecA, model for chi-induced RecA protein loading by RecBCD enzyme); Escherichia coli [Churchill 2000]
- double-stranded DNA -> single-stranded DNA fragments (ATP dependent double-stranded DNA exonuclease and processive DNA helicase); Escherichia coli [Chedin 2002]
- double-stranded DNA -> single-stranded DNA fragments (the enzyme is a powerful and processive DNA helicase, a potent double-stranded DNA exonuclease and an ATPase, the enzyme is regulated by a Chi cognate sequence, the degradation of DNA by enzyme is nearly symmetrical on the both strands); Bacillus subtilis [Chedin 2002]
- douple-stranded DNA -> ? (the enzyme has potent nuclease and helicase activity); Escherichia coli [Amundsen 2002]
- dsDNA + H2O -> ? (REcB30 binds more tightly on ssDNA than on dsDNA but is more active on dsDNA than on ssDNA); Escherichia coli [Sun 2006]
- oligonucleotide (polydT)8 polydA + H2O -> ?; Saccharomyces cerevisiae [Burgers 1988]
- single stranded DNA + H2O -> 5'-phosphomonoester oligonucleotides (ATP dependence varies); Alcaligenes faecalis, Haemophilus influenzae, Bacillus subtilis, Escherichia coli, Mycolicibacterium smegmatis, Streptococcus pneumoniae, Bacillus cereus, Micrococcus luteus, Brevibacillus laterosporus [Telander Muskavitch 1981, Palas 1990, Eggleston 1993]
- single stranded DNA + H2O -> 5'-phosphomonoester oligonucleotides (active on vaccina virus DNA containing terminal crosslinks); Haemophilus influenzae [Orlosky 1976]

Enzyme: EC 3.1.11.5: exodeoxyribonuclease V.
Class: exodeoxyribonuclease V
Protein:
- Escherichia coli, Alcaligenes faecalis, Bacillus cereus, Bacillus subtilis, Brevibacillus laterosporus, Haemophilus influenzae, Mycolicibacterium smegmatis, Pseudomonas aeruginosa, Streptococcus pneumoniae, Escherichia coli JM109, Shewanella putrefaciens, Vibrio cholerae, Vibrio vulnificus [Bassett 1984, Lehman 1971, Telander Muskavitch 1981, Goldmark 1972, Wright 1971, Karu 1973, Tanaka 1975, Karu 1975, Eichler 1977, Rosamond 1979, Dykstra 1984, Finch 1986a, Finch 1986b, Braedt 1989, Roman 1989a, Roman 1989b, Telander Muskavitch 1982, Schaus 1980, Dykstra 1989, Orlosky 1976, Wilcox 1976, Doly 1981, Young 1981, Banfalvi 1983, Nader 1985]
- further papers [Palas 1990, Murphy 1991, Boehmer 1991, Masterson 1992, Murphy 1994, Waldstein 1979, Amundsen 2002, Wang 2000, Churchill 2000, Stahl 2001, Chedin 2002, Blanco 2001, Kulkarni 2004, Amundsen 2000, Vlahovic 2000, Sun 2006, Singleton 2004, Dermic 2006, Amundsen 2007a, Amundsen 2007b, Ghatak 2006, Handa 1004, Datta 2008, Roberts 2011, Choi 2014]
- further papers [Gurung 2020]
- BL21 strain and BL21-RecD-SBP strain; Escherichia coli [Seki 2008]
- K12; Escherichia coli [Jockovich 2001, Cajo 2001]
- Micrococcus luteus; Micrococcus luteus [Telander Muskavitch 1981, Palitti 1979, Cerio-Ventura 1981]
- mutants lacking the recB or recC or recD gene; Escherichia coli [Hoekstra 1980, Telander Muskavitch 1981, Oishi 1969, Amundsen 1986]
- recB2109CD mutant; Escherichia coli [Eggleston 1993]
- recD mutant; Salmonella enterica subsp. enterica serovar Typhi, Salmonella enterica subsp. enterica serovar Typhimurium [Zahrt 1997]
- rorA mutant; Escherichia coli [Van Dorp 1975]
- sea urchin; Strongylocentrotus intermedius [Telander Muskavitch 1981]
- strains JV28, KOM18, KOM45 and EK6; Acinetobacter baylyi [Harms 2008]
- thermosensitive mutants with thermolabile adenosine 5'-triphosphate-dependent exonucleolytic hydrolysis of duplex DNA; Escherichia coli [Kushner 1974]
- three genes, recC, recB, and recD, in the recCBD operon; Pseudomonas syringae, Pseudomonas syringae Lz4W [Pavankumar 2010]
- yeast; Saccharomyces cerevisiae [Burgers 1988]
- A0A126QH86, A0A126QEG3, A0A126QH51 (subunits RecB and RecC and RecD, cf. 5.6.2.1); Pasteurella multocida [Gurung 2020]
- A0A379GCI2, A0A379GB59, A0A5R1XNH7 (subunits RecB and RecC and RecD, cf. 5.6.2.4); Proteus mirabilis [Gurung 2020]
- nucS (Q9V2E8); Pyrococcus abyssi [Ren 2007]
- recB (A0A3N4BT68), recC (A0A3N4B3Y5), recD (A0A2U2H3L4) (subunits RecB and RecC and RecD, cf. 5.6.2.4); Yersinia pestis [Gurung 2020]
- recB (P08394) (RecB2109 gene); Escherichia coli [Arnold 2000]
- recB (P08394), recC (P07648), recD (P04993) (RecBCD enzyme subunits RecB, RecC, and RecD, i.e. beta-, gamma-, and alpha-subunits); Escherichia coli [Leung 2018, Wilkinson 2016, Amundsen 2019]
- recB (P08394), recC (P07648), recD (P04993) (subunits RecB and RecC and RecD); Escherichia coli [Gurung 2020]
- recB (P08394), recD (P04993), recC (P07648) (RecB beta chain and REcD alpha chain and Rec C gamma chain); Escherichia coli [Wong 2006]

References:
[Bassett 1984] Bassett, C.L.; Kushner, S.R. Exonucleases I, III, and V are required for stability of ColE1-related plasmids in Escherichia coli (1984), J. Bacteriol., 157, 661-664.
[Lehman 1971] Lehman, I.R. Bacterial deoxyribonucleases (1971), The Enzymes, 3rd Ed. (Boyer, P. D. , ed. ), 4, 251-270.
[Hoekstra 1980] Hoekstra, W.P.; Bergmans, J.E.; Zuidweg, E.M. Role of recBC nuclease in Escherichia coli transformation (1980), J. Bacteriol., 143, 1031-1032.
[Telander Muskavitch 1981] Telander Muskavitch, K.M.; Linn, S. recBC-like enzymes:exonuclease V deoxyribonucleases (1981), The Enzymes, 3rd Ed. (Boyer, P. D. , ed. ), 14, 233-250.
[Goldmark 1972] Goldmark, P.J.; Linn, S. Purification and properties of the recBC DNase of Escherichia coli K-12 (1972), J. Biol. Chem., 247, 1849-1860.
[Wright 1971] Wright, M.; Buttin, G. The isolation and characterization from Escherichia coli of an adenosine triphosphate-dependent deoxyribonuclease directed by rec B, C genes (1971), J. Biol. Chem., 246, 6543-6555.
[Oishi 1969] Oishi, M. An ATP-dependent deoxyribonuclease from Escherichia coli with a possible role in genetic recombination (1969), Proc. Natl. Acad. Sci. USA, 64, 1292-1299.
[Karu 1973] Karu, A.E.; MacKay, V.; Goldmark, P.J.; Linn, S. The recBC deoxyribonuclease of Escherichia coli K-12. Substrate specificity and reaction intermediates (1973), J. Biol. Chem., 248, 4874-4884.
[Kushner 1974] Kushner, S.R. Differential thermolability of exonuclease and endonuclease activities of the recBC nuclease isolated from thermosensitive recB and recC mutants (1974), J. Bacteriol., 120, 1219-1222.
[Tanaka 1975] Tanaka, J.; Sekiguchi, M. Action of exonuclease V (the recBC enzyme) on ultraviolet-irradiated DNA (1975), Biochim. Biophys. Acta, 383, 178-187.
[Van Dorp 1975] Van Dorp, B.; Benne, R.; Palitti, F. The ATP-dependent DNAase from Escherichia coli rorA: a nuclease with changed enzymatic properties (1975), Biochim. Biophys. Acta, 395, 446-454.
[Karu 1975] Karu, A.E.; Sakaki, Y.; Echols, H.; Linn, S. The gamma protein specified by bacteriophage gamma. Structure and inhibitory activity for the recBC enzyme of Escherichia coli (1975), J. Biol. Chem., 250, 7377-7387.
[Eichler 1977] Eichler, D.C.; Lehman, I.R. On the role of ATP in phosphodiester bond hydrolysis catalyzed by the recBC deoxyribonuclease of Escherichia coli (1977), J. Biol. Chem., 252, 499-503.
[Rosamond 1979] Rosamond, J.; Telander, K.M.; Linn S. Modulation of the action of the recBC enzyme of Escherichia coli K-12 by Ca2+ (1979), J. Biol. Chem., 254, 8646-8652.
[Dykstra 1984] Dykstra, C.C.; Prasher, D.; Kushner, S.R. Physical and biochemical analysis of the cloned recB and recC genes of Escherichia coli K-12 (1984), J. Bacteriol., 157, 21-27.
[Finch 1986a] Finch, P.W.; Storey, A.; Brown, K.; Brown, K.; Hickson, I.D.; Emmerson, P.T. Complete nucleotide sequence of recD, the structural gene for the alpha subunit of Exonuclease V of Escherichia coli (1986), Nucleic Acids Res., 14, 8583-8594.
[Finch 1986b] Finch, P.W.; Storey, A.; Chapman, K.E.; Hickson, I.D.; Emmerson, P.T. Complete nucleotide sequence of the Escherichia coli recB gene (1986), Nucleic Acids Res., 14, 8573-8582.
[Braedt 1989] Braedt, G.; Smith, G.R. Strand specificity of DNA unwinding by RecBCD enzyme (1989), Proc. Natl. Acad. Sci. USA, 86, 871-875.
[Roman 1989a] Roman, L.J.; Kowalczykowski, S.C. Characterization of the adenosinetriphosphatase activity of the Escherichia coli RecBCD enzyme: relationship of ATP hydrolysis to the unwinding of duplex DNA (1989), Biochemistry, 28, 2873-2881.
[Roman 1989b] Roman, L.J.; Kowalczykowski, S.C. Characterization of the helicase activity of the Escherichia coli RecBCD enzyme using a novel helicase assay (1989), Biochemistry, 28, 2863-2873.
[Telander Muskavitch 1982] Telander Muskavitch, K.M.; Linn, S. A unified mechanism for the nuclease and unwinding activities of the recBC enzyme of Escherichia coli (1982), J. Biol. Chem., 257, 2641-2648.
[Schaus 1980] Schaus, N.A.; Wright, A. Inhibition of Escherichia coli exonuclease V by bacteriophage Mu (1980), Virology, 102, 214-217.
[Dykstra 1989] Dykstra, C.C.; Palas, K.M.; Kushner, S.R. Purification and characterization of exonuclease V from Escherichia coli K-12 (1989), Cold Spring Harbor Symp. Quant. Biol., 49, 463-467.
[Orlosky 1976] Orlosky, M.; Smith, H.O. Action of ATP-dependent DNase from Hemophilus influenzae on cross-linked DNA molecules (1976), J. Biol. Chem., 251, 6117-6121.
[Wilcox 1976] Wilcox, K.W.; Smith, H.O. Binding of the ATP-dependent DNase from Hemophilus influenzae to duplex DNA molecules (1976), J. Biol. Chem., 251, 6122-6126.
[Palitti 1979] Palitti, F.; Vellante, A.; Cerio-Ventura, G.; Fasella, P.; Salerno, C. The kinetics of ATP-dependent exonuclease V from Micrococcus lysodeikticus. A Michaelian dependence on DNA concentration (1979), Eur. J. Biochem., 97, 147-153.
[Burgers 1988] Burgers, P.M.J.; Bauer, G.A.; Tam, L. Exonuclease V from Saccharomyces cerevisiae. A 5-3-deoxyribonuclease that produces dinucleotides in a sequential fashion (1988), J. Biol. Chem., 263, 8099-8105.
[Cerio-Ventura 1981] Cerio-Ventura, G.; Fossato, M.; Vellante, A.; Palitti, F.; Fasella, P.M.; Whitehead, E.P. ATP-dependent exonuclease V from Micrococcus luteus. The enzyme-DNA complex, the processive mechanism, and the role of ATP (1981), Biochim. Biophys. Acta, 652, 283-293.
[Doly 1981] Doly, J.; Le Roscouet, D.; Anagnostopoulos, C. Substrate specificity and adenosine triphosphatase activity of the ATP-dependent deoxyribonuclease of Bacillus subtilis (1981), Eur. J. Biochem., 114, 493-499.
[Young 1981] Young, D.B.; Rosamond, J. Studies on the mechanism of action of the ATP-dependent DNAase from Alcaligenes faecalis (1981), Eur. J. Biochem., 114, 285-292.
[Banfalvi 1983] Banfalvi, G.; Csuzi, S.; Antoni, F. Resolution and reconstitution of the rec BC deoxyribonuclease of Escherichia coli (1983), FEBS Lett., 164, 28-32.
[Nader 1985] Nader, W.F.; Edlind, T.D.; Huettermann, A.; Sauer, H.W. Cloning of Physarum actin sequences in an exonuclease-deficient bacterial host (1985), Proc. Natl. Acad. Sci. USA, 82, 2698-2702.
[Amundsen 1986] Amundsen, S.K.; Taylor, A.F.; Chaudhury, A.M.; Smith, G.R. recD: the gene for an essential third subunit of exonuclease V (1986), Proc. Natl. Acad. Sci. USA, 83, 5558-5562.
[Palas 1990] Palas, K.M.; Kushner, S.R. Biochemical and physical characterization of exonuclease V from Escherichia coli. Comparison of the catalytic activities of the RecBC and RecBCD enzymes (1990), J. Biol. Chem., 265, 3447-3454.
[Murphy 1991] Murphy, K.C. Lambda Gam protein inhibits the helicase and chi-stimulated recombination activities of Escherichia coli RecBCD enzyme (1991), J. Bacteriol., 173, 5808-5821.
[Boehmer 1991] Boehmer, P.E.; Emmerson, P.T. Escherichia coli RecBCD enzyme: inducible overproduction and reconstitution of the ATP-dependent deoxyribonuclease from purified subunits (1991), Gene, 102, 1-6.
[Masterson 1992] Masterson, C.; Boehmer, P.E.; McDonald, F.; Chaudhuri, S.; Hickson, I.D.; Emmerson, P.T. Reconstitution of the activities of the RecBCD holoenzyme of Escherichia coli from the purified subunits (1992), J. Biol. Chem., 267, 13564-13572.
[Eggleston 1993] Eggleston, A.K.; Kowalczykowski, S.C. Biochemical characterization of a mutant recBCD enzyme, the recB2109CD enzyme, which lacks chi-specific, but not non-specific, nuclease activity (1993), J. Mol. Biol., 231, 605-620.
[Murphy 1994] Murphy, K.C. Biochemical characterization of P22 phage-modified Escherichia coli RecBCD enzyme (1994), J. Biol. Chem., 269, 22507-22516.
[Zahrt 1997] Zahrt, T.C.; Maloy, S. Barriers to recombination between closely related bacteria: MutS and RecBCD inhibit recombination between Salmonella typhimurium and Salmonella typhi (1997), Proc. Natl. Acad. Sci. USA, 94, 9786-9791.
[Waldstein 1979] Waldstein, E.A. Role of exonuclease V and VIII in adenosine 5'-triphosphate- and deoxynucleotide triphosphate-dependent strand break repair in toluenized Escherichia coli cells treated with X rays (1979), J. Bacteriol., 139, 1-7.
[Amundsen 2002] Amundsen, S.K.; Taylor, A.F.; Smith, G.R. A domain of RecC required for assembly of the regulatory RecD subunit into the Escherichia coli RecBCD holoenzyme (2002), Genetics, 161, 483-492.
[Arnold 2000] Arnold, D.A.; Kowalczykowski, S.C. Facilitated loading of RecA protein is essential to recombination by RecBCD enzyme (2000), J. Biol. Chem., 275, 12261-12265.
[Wang 2000] Wang, J.; Chen, R.; Julin, D.A. A single nuclease active site of the Escherichia coli RecBCD enzyme catalyzes single-stranded DNA degradation in both directions (2000), J. Biol. Chem., 275, 507-513.
[Churchill 2000] Churchill, J.J.; Kowalczykowski, S.C. Identification of the RecA Protein-loading Domain of RecBCD Enzyme (2000), J. Mol. Biol., 297, 537-542.
[Stahl 2001] Stahl, F.; Bowers, R.Jr.; Mooney, D.; Myers, R.; Stahl, M.; Thomason, L. Growth and recombination of phage l in the presence of exonuclease V from Bacillus subtilis (2001), Mol. Gen. Genet., 264, 716-723.
[Jockovich 2001] Jockovich, M.E.; Myers, R.S. Nuclease activity is essential for RecBCD recombination in Escherichia coli (2001), Mol. Microbiol., 41, 949-962.
[Chedin 2002] Chedin, F.; Kowalczykowski, S.C. A novel family of regulated helicases/nucleases from Gram-positive bacteria: insights into the initiation of DNA recombination (2002), Mol. Microbiol., 43, 823-834.
[Blanco 2001] Blanco, P.R.; Brewer, L.R.; Corzett, M.; Balhorn, R.; Yeh, Y.; Kowalczykowski, S.C.; Baskin, R.J. Processive translocation and DNA unwinding by individual RecBCD enzyme molecules (2001), Nature, 409, 374-378.
[Kulkarni 2004] Kulkarni, A.; Julin, D.A. Specific inhibition of the E.coli RecBCD enzyme by Chi sequences in single-stranded oligodeoxyribonucleotides (2004), Nucleic Acids Res., 32, 3672-3682.
[Cajo 2001] Cajo, G.C.; Brcic-Kostic, K.; Ivancic, I.; Trgovcevic, Z.; Salaj-Smic, E. Inactivation of the EcoKI restriction in UV-irradiated Escherichia coli: The role of RecBCD enzyme (2001), Periodicum Biologorum, 103, 157-161.
[Amundsen 2000] Amundsen, S.K.; Taylor, A.F.; Smith, G.R. The RecD subunit of the Escherichia coli RecBCD enzyme inhibits RecA loading, homologous recombination, and DNA repair (2000), Proc. Natl. Acad. Sci. USA, 97, 7399-7404.
[Vlahovic 2000] Vlahovic, K.; Petranovic, M.; Zahradka, D.; Petranovic, D. Progressive loss of lambda prophage recombinogenicity in UV-irradiated Escherichia coli: the role of RecBCD enzyme (2000), Res. Microbiol., 151, 727-738.
[Sun 2006] Sun, J.Z.; Julin, D.A.; Hu, J.S. The nuclease domain of the Escherichia coli RecBCD enzyme catalyzes degradation of linear and circular single-stranded and double-stranded DNA (2006), Biochemistry, 45, 131-140.
[Singleton 2004] Singleton, M.R.; Dillingham, M.S.; Gaudier, M.; Kowalczykowski, S.C.; Wigley, D.B. Crystal structure of RecBCD enzyme reveals a machine for processing DNA breaks (2004), Nature, 432, 187-193.
[Ren 2007] Ren, B.; Kuhn, J.; Meslet-Cladiere, L.; Myllykallio, H.; Ladenstein, R. Crystallization and preliminary X-ray analysis of a RecB-family nuclease from the archaeon Pyrococcus abyssi (2007), Acta Crystallogr. Sect. F, 63, 406-408.
[Dermic 2006] Dermic, D.; Dermic, E.; Zahradka, D.; Petranovic, M.; Lers, N. gamma-Irradiated RecD overproducers become permanent recB-/C- phenocopies for extrachromosomal DNA processing due to prolonged titration of RecBCD enzyme on damaged Escherichia coli chromosome (2006), Biochimie, 88, 379-386.
[Amundsen 2007a] Amundsen, S.K.; Taylor, A.F.; Reddy, M.; Smith, G.R. Intersubunit signaling in RecBCD enzyme, a complex protein machine regulated by Chi hot spots (2007), Genes Dev., 21, 3296-3307.
[Amundsen 2007b] Amundsen, S.K.; Smith, G.R. Chi hotspot activity in Escherichia coli without RecBCD exonuclease activity: implications for the mechanism of recombination (2007), Genetics, 175, 41-54.
[Ghatak 2006] Ghatak, A.; Julin, D.A. Kinetics of ATP-stimulated nuclease activity of the Escherichia coli RecBCD enzyme (2006), J. Mol. Biol., 361, 954-968.
[Wong 2006] Wong, C.J.; Rice, R.L.; Baker, N.A.; Ju, T.; Lohman, T.M. Probing 3-ssDNA loop formation in E. coli RecBCD/RecBC-DNA complexes using non-natural DNA: a model for "Chi" recognition complexes (2006), J. Mol. Biol., 362, 26-43.
[Handa 1004] Handa, N.; Kowalczykowski, S.C. A RecA mutant, RecA(730), suppresses the recombination deficiency of the RecBC(1004)D-chi* interaction in vitro and in vivo (2007), J. Mol. Biol., 365, 1314-1325.
[Datta 2008] Datta, S.; Costantino, N.; Zhou, X.; Court, D.L. Identification and analysis of recombineering functions from Gram-negative and Gram-positive bacteria and their phages (2008), Proc. Natl. Acad. Sci. USA, 105, 1626-1631.
[Seki 2008] Seki, E.; Matsuda, N.; Yokoyama, S.; Kigawa, T. Cell-free protein synthesis system from Escherichia coli cells cultured at decreased temperatures improves productivity by decreasing DNA template degradation (2008), Anal. Biochem., 377, 156-161.
[Harms 2008] Harms, K.; Wackernagel, W. The RecBCD and SbcCD DNases suppress homology-facilitated illegitimate recombination during natural transformation of Acinetobacter baylyi (2008), Microbiology, 154, 2437-2445.
[Roberts 2011] Roberts, G.; Cooper, L.; White, J.; Su, T.; Zipprich, J.; Geary, P.; Kennedy, C.; Dryden, D. An investigation of the structural requirements for ATP hydrolysis and DNA cleavage by the EcoKI type I DNA restriction and modification enzyme (2011), Nucleic Acids Res., 39, 7667-7676.
[Pavankumar 2010] Pavankumar, T.; Sinha, A.; Ray, M. All three subunits of RecBCD enzyme are essential for DNA repair and low-temperature growth in the Antarctic Pseudomonas syringae Lz4W (2010), PLoS ONE, 5, e9412.
[Choi 2014] Choi, W.; Jang, S.; Harshey, R. Mu transpososome and RecBCD nuclease collaborate in the repair of simple Mu insertions (2014), Proc. Natl. Acad. Sci. USA, 111, 14112-14117.
[Leung 2018] Leung, W.Y.; Chung, L.H.; Kava, H.W.; Murray, V. RecBCD (exonuclease V) is inhibited by DNA adducts produced by cisplatin and ultraviolet light (2018), Biochem. Biophys. Res. Commun., 495, 666-671 .
[Wilkinson 2016] Wilkinson, M.; Chaban, Y.; Wigley, D.B. Mechanism for nuclease regulation in RecBCD (2016), eLife, 5, e18227 .
[Amundsen 2019] Amundsen, S.K.; Smith, G.R. The RecB helicase-nuclease tether mediates Chi hotspot control of RecBCD enzyme (2019), Nucleic Acids Res., 47, 197-209 .
[Gurung 2020] Gurung, D.; Blumenthal, R.M. Distribution of RecBCD and AddAB recombination-associated genes among bacteria in 33 phyla (2020), Microbiology, 166, 1047-1064.